EC 1.1.1.B61: shikimate dehydrogenase [NADP]+ (BRENDA)
Synonyms: AroE, bifunctional dehydroquinate dehydratase-shikimate dehydrogenase, dehydroquinate dehydratase/shikimate dehydrogenase, DHQ-SDH, DQD/SDH, Poptr5, SDH